Organism: Mycobacterium ulcerans (strain Agy99)

Member: GTP 3',8-cyclase, gene moaA (MUL_0281), UniProt A0PKZ7, EC 4.1.99.22
  GTP + AH2 + S-adenosyl-L-methionine = (8S)-3',8-cyclo-7,8-dihydroguanosine 5'-triphosphate + 5'-deoxyadenosine + L-methionine + A + H(+) [RHEA:49576]
  Cofactors: [4Fe-4S] cluster
  Evidence for the pathway: by sequence model

Pathway: molybdopterin biosynthesis (cofactor biosynthesis) in Mycobacterium ulcerans (strain Agy99).
